Relations of Homo sapiens GSDMC in Comparative Toxicogenomics Database, through Pathway Commons
This database curates links between chemicals and genes. Its gene-to-gene pairs are inferred by rule, often only because both genes are linked to the same chemical, so the cited papers may not show a direct effect.

GSDMC has its expression controlled by TGFB1 [PMID 30165855].
GSDMC has its state changed by ABCC1 [PMID 12018890, 23052202, 26598702]; AQP9 [PMID 15336539, 16968895, 19100828, 23563754, 25953102, 26598702]; CSF3 [PMID 22940758, 26598702]; SLC2A1 [PMID 17064664, 26598702].
GSDMC is affected by 1-nitropyrene [PMID 19041380]; 17beta-estradiol [PMID 30165855]; 3-methylcholanthrene [PMID 20348232]; Arsenic [PMID 32525701]; Arsenic Trioxide [PMID 26598702]; BKM120 [PMID 36139627]; CGP 52608 [PMID 28238834]; Lactic Acid [PMID 30851411]; N(alpha)-methyl-L-tryptophan [PMID 31054353]; S-(1,2-dichlorovinyl)-L-cysteine [PMID 35811015]; aflatoxin B1 [PMID 27153756]; benzo[a]pyrene [PMID 27901495]; methylarsonous acid [PMID 22108045]; nickel atom [PMID 25583101]; silicon dioxide [PMID 23806026]; sodium arsenite [PMID 29301061, 34032870]; sotorasib [PMID 36139627]; trametinib [PMID 36139627].
GSDMC is in a complex with AHR; RORA.